# Sotalol Action Pathway (New) (SMP0126230, PW127816)

Organism: Homo sapiens
Category: Drug Action

## Description
Sotalol is a methane sulfonanilide beta adrenergic antagonist used to treat life-threatening ventricular arrhythmias and to maintain sinus rhythm in atrial fibrillation or flutter. After being taken orally, it is absorbed into the blood through the GI tract and inhibits the beta 1 adrenergic receptor and the potassium voltage gated channel subfamily H member 2 protein on the cell membranes of cardiomyocytes. The beta 1 adrenergic receptor is responsible for Gs signalling and the production of cyclic adenosine monophosphate (cAMP) which activates the L-type calcium channel. The L-type calcium channel is responsible for the influx of calcium from extracellular environment into the cytosol of cardiomyocytes which activates ryanodine receptors to release calcium from the sarcoplasmic reticulum. Calcium is important for the contraction of heart muscle for myosin to and actin to power-stroke so the slower influx of calcium slows down the contractions of the heart lowering the heart rate. Sotalol is a competitive inhibitor of the rapid potassium channel. This inhibition lengthens the duration of action potentials and the refractory period in the atria and ventricles. The inhibition of rapid potassium channels is increases as heart rate decreases, which is why adverse effects like torsades de points is more likely to be seen at lower heart rates. The inhibition of potassium voltage gated channel subfamily H member 2 protein inhibits the efflux of potassium out of the cell during the repolarization phase of an action potential. This lengthens the QT interval of the heartbeat as well as prolonging the repolarization phase of action potentials. This regulates the heart rate and slows down any rapid heartrates. The action of sotalol on beta adrenergic receptors lengthens the sinus node cycle, conduction time through the atrioventricular node, refractory period, and duration of action potentials. Sotalol can be found under the brand names Betapace, Sorine, and Sotylize. Some side effects of using this drug may include feeling dizzy or sick, feeling tired, having diarrhoea or a headache.

## Proteins
Tropomyosin alpha-1 chain (TPM1, P09493); Tropomyosin beta chain (TPM2, P07951); Beta-1 adrenergic receptor (ADRB1, P08588); Ryanodine receptor 2 (RYR2, Q92736); cAMP-dependent protein kinase type I-alpha regulatory subunit (PRKAR1A, P10644); Sodium/calcium exchanger 1 (SLC8A1, P32418); Sarcoplasmic/endoplasmic reticulum calcium ATPase 2 (ATP2A2, P16615); cAMP-dependent protein kinase catalytic subunit alpha (PRKACA, P17612)

## Compounds and other labels in the diagram
Activation; Adenosine diphosphate; Adenosine triphosphate; Calcium; Epinephrine; Phosphate; Potassium; Sodium; Sotalol; Troponin; Water

## References
PMID 29126136, PMID 14872156, PMID 8834778, PMID 8346723, PMID 30003959, PMID 30561737, PMID 10441323, PMID 10441324, PMID 2844796, PMID 1374913, PMID 11241183